Organism: Burkholderia mallei (strain SAVP1)

Member: Acyl carrier protein, gene acpP (BMASAVP1_A2476), UniProt A1V6C7
  Location: Cytoplasm
  Function: Carrier of the growing fatty acid chain in fatty acid biosynthesis.
  Evidence for the pathway: by sequence model
Member: Beta-ketoacyl-[acyl-carrier-protein] synthase III, gene fabH (BMASAVP1_A2479), UniProt A1V6D0, EC 2.3.1.180
  malonyl-[ACP] + acetyl-CoA + H(+) = 3-oxobutanoyl-[ACP] + CO2 + CoA [RHEA:12080]
  Location: Cytoplasm
  Function: Catalyzes the condensation reaction of fatty acid synthesis by the addition to an acyl acceptor of two carbons from malonyl-ACP. Catalyzes the first condensation reaction which initiates fatty acid synthesis and may therefore play a role in governing the total rate of fatty acid production. Possesses both acetoacetyl-ACP synthase and acetyl transacylase activities. Its substrate specificity determines the biosynthesis of branched-chain and/or straight-chain of fatty acids.
  Evidence for the pathway: by sequence model
Member: Enoyl-[acyl-carrier-protein] reductase [NADH], gene fabV (BMASAVP1_A1410), UniProt A1V3D9, EC 1.3.1.9
  a 2,3-saturated acyl-[ACP] + NAD(+) = a (2E)-enoyl-[ACP] + NADH + H(+) [RHEA:10240]
  Evidence for the pathway: by sequence model

Pathway: fatty acid biosynthesis (lipid metabolism) in Burkholderia mallei (strain SAVP1).
